Target: tripartite motif containing 24
Class: enzyme
Family: TIF1 family
Genes: human TRIM24; mouse Trim24; rat Trim24

Ligands:
1. compound 34 [PMID: 25974391] (inhibitor, binding, selective; pKd 6.7; human; PMID 25974391)
2. dTRIM24 (binding; pIC50 6.5; human; PMID 29507391)